Reaction: hexanoyl-[ACP] + 7 malonyl-CoA = holo-[ACP] + noranthrone + 7 CO2 + 7 CoA + 2 H2O
Not balanced or not checked.
Compounds:
- hexanoyl-[ACP] (MNXM1091243; rheaG:9632)
- malonyl-CoA (MNXM1106093; chebi:57384), C24H33N7O19P3S, charge -5, SMILES CC(C)(COP(=O)([O-])OP(=O)([O-])OC[C@H]1O[C@@H](N2C=NC3=C2N=CN=C3N)[C@H](O)[C@@H]1OP(=O)([O-])[O-])[C@@H](O)C(=O)NCCC(=O)NCCSC(=O)CC(=O)[O-]
- holo-[ACP] (MNXM1091285; rheaG:9685)
- noranthrone (MNXM12483; chebi:77904), C20H19O6, charge -1, SMILES CCCCCC(=O)C1=C(O)C=C2CC3=C(C(=O)C2=C1O)C(O)=CC([O-])=C3
- CO2 (MNXM13; chebi:16526), CO2, charge 0, SMILES O=C=O
- CoA (MNXM727276; chebi:57287), C21H32N7O16P3S, charge -4, SMILES CC(C)(COP(=O)([O-])OP(=O)([O-])OC[C@H]1O[C@@H](N2C=NC3=C2N=CN=C3N)[C@H](O)[C@@H]1OP(=O)([O-])[O-])[C@@H](O)C(=O)NCCC(=O)NCCS
- H2O (WATER; mnx:WATER), H2O, charge 0, SMILES [H]O[H]

The same reaction in each source database:
- Rhea: hexanoyl-[ACP] + 7 malonyl-CoA + 6 H(+) = noranthrone + holo-[ACP] + 7 CO2 + 7 CoA + 2 H2O

Names: noranthrone synthase
EC numbers: 2.3.1.221 (noranthrone synthase)
Source identifiers: Rhea 35179
MetaNetX MNXR167038
